# Medicarpin
KEGG compound C10503
Also called: (-)-Medicarpin

## Properties
Formula: C16H14O4
Exact mass: 270.0892
Mol weight: 270.28

## Reactions
Medicarpin + NADP+ + H2O <=> (-)-Vestitone + NADPH + H+ (R02915)
(-)-Vestitone <=> Medicarpin (R06565)
7,2'-Dihydroxy-4'-methoxy-isoflavanol <=> Medicarpin + H2O (R07738, EC 4.2.1.139)
Medicarpin + NADPH + H+ <=> (-)-Vestitol + NADP+ (R07739, EC 1.23.1.-)
Medicarpin + UDP-glucose <=> (-)-Medicocarpin + UDP (R07740, EC 2.4.1.170)
(-)-Medicocarpin <=> Medicarpin (R07743)

## Pathways
Isoflavonoid biosynthesis (map00943)
Biosynthesis of phenylpropanoids (map01061)
Metabolic pathways (map01100)
Biosynthesis of secondary metabolites (map01110)

## Modules
Pterocarpan biosynthesis, daidzein => medicarpin (M00942)

## Classification
Lipids > PK  Polyketides > PK12 Flavonoids > PK1207 Pterocarpans
Phytochemical compounds > Flavonoids > Isoflavonoids > Pterocarpans
Secondary metabolites in pathway maps [br08011.html] > Biosynthetic pathways and modules of secondary metabolites

## Cross-references
CAS: 32383-76-9
PubChem: 12686
LIPIDMAPS: LMPK12070028
KNApSAcK: C00002547
NIKKAJI: J92.506C
